iJN746: Nicotinate and Nicotinamide
Organism: Pseudomonas putida KT2440
8 reactions and 8 genes.

- L-Aspartate + O2 -> Hydrogen peroxide + H+ + Iminoaspartate in the cytosol. L-aspartate oxidase (EC 1.4.3.16), encoded by nadB [PP_1426]. Rhea 25879, 25878; KEGG R00481; MetaNetX MNXR96094.
- Dihydroxyacetone phosphate + Iminoaspartate -> 2 H2O + Phosphate + Quinolinate in the cytosol. Quinolinate synthase (EC 2.5.1.72), encoded by nadA [PP_1231]. Rhea 25889, 25891; KEGG R04292; MetaNetX MNXR103400.
- 2 H+ + 5-Phospho-alpha-D-ribose 1-diphosphate + Quinolinate -> CO2 + Nicotinate D-ribonucleotide + Diphosphate in the cytosol. Nicotinate-nucleotide diphosphorylase (carboxylating) (EC 2.4.2.19), encoded by nadC [PP_0787]. Rhea 12735, 12733; KEGG R03348; MetaNetX MNXR101980.
- ATP + H+ + Nicotinate D-ribonucleotide <-> Deamino-NAD+ + Diphosphate in the cytosol. Nicotinate-nucleotide adenylyltransferase (EC 2.7.7.18, 2.7.7.1), encoded by nadD [PP_4810]. Rhea 22863, 22861; KEGG R03005; MetaNetX MNXR101978.
- ATP + Deamino-NAD+ + L-Glutamine + H2O -> AMP + L-Glutamate + H+ + NAD+ + Diphosphate in the cytosol. Nicotinate-mononucleotide adenylyltransferase (EC 6.3.5.1), encoded by nadE [PP_4869]. Rhea 24385, 24384; KEGG R00257; MetaNetX MNXR97678.
- ATP + NAD+ -> ADP + H+ + NADP+ in the cytosol. NAD kinase (EC 2.7.1.23), encoded by ppnK [PP_2012]. Rhea 18631, 18632; KEGG R00104; MetaNetX MNXR101882.
- ATP + H2O + Nicotinate + 5-Phospho-alpha-D-ribose 1-diphosphate -> ADP + Nicotinate D-ribonucleotide + Phosphate + Diphosphate in the cytosol. Nicotinic acid mononucleotide pyrophosphorylase (EC 6.3.4.21), encoded by pncB [PP_4868]. Rhea 36164, 36163; KEGG R01724; MetaNetX MNXR101909.
- NAD+ + NADPH <-> NADH + NADP+ in the cytosol. NAD transhydrogenase (EC 1.6.1.3, 1.6.1.2, 1.6.1.1), encoded by sthA [PP_2151]. Rhea 11692, 11695; KEGG R00112; MetaNetX MNXR101898.

Genes: nadB, ppnK, nadE, pncB, nadD, nadC, nadA, sthA